Neutrophil metabolic pathways and the effect of their dysregulation in SLE and RA
Neutrophils in the Pathogenesis of Rheumatoid Arthritis and Systemic Lupus Erythematosus: Same Foe Different M.O. Michele Fresneda Alarcon, et al. Front Immunol. 2021;12:649693. PMC7969658, F4

Neutrophil metabolic pathways and the effect of their dysregulation in SLE and RA. (A) In physiological conditions, glycolysis is the main energy producing pathway utilized by neutrophils; intermediate metabolites G6P and F6P are starter molecules for the pentose phosphate pathway (PPP), important in redox control, NOX2-dependent NETosis and ROS production. The oxidative stage of PPP produces NADPH which is used in the glutathione metabolism to reduce glutathione providing further redox capacity. Other energy producing pathways have been described, previously thought to be non-functional, such as the TCA cycle which connects glutaminolysis pathway and further regulates NOX2 complex by generating the reducing equivalents of NADPH. (B) In SLE and RA dysregulation of these pathways is responsible for the conditions observed at the cellular level. In SLE (red arrows), a lower expression of glucose transporters is met with lower levels of intracellular glucose, diminishing the energy output by glycolysis and compromising cellular viability. Furthermore, a decrease of G6P intermediates correlates with lower levels of NOX2-dependent ROS and decreased redox capacity. NOX2-independent ROS production in mitochondria is amplified in SLE neutrophils with increasing release of NETs containing mitochondrial DNA. In RA (green arrows), the inflammatory environment and hypoxic conditions increase the expression of HIF1-α which upregulates key glycolytic enzymes increasing energy production and viability. HIF1-α also is an upstream regulator of NF-κB which increases pro-inflammatory cytokine production therefore maintaining the inflammatory environment.
